PRICKLE3 (prickle homolog 3 (Drosophila))
Signalling relations curated in SPIKE. Organism: Homo sapiens.

- Member of: PRICKLEs (family)
- Interacts with: CRK [PMID 17474147]; FYN [PMID 17474147]; NCOA1 [PMID 17474147]; SLK [PMID 17474147]; AHSA1 [PMID 17474147]; SRC [PMID 17474147]; ABL1 [PMID 17474147]; GRB2 [PMID 17474147]; NCK1 [PMID 17474147]; MTTP [PMID 17474147]